Left side:
- estrone 3-sulfate [estrone 3-sulfate(1−)] (outside): CHEBI:60050; formula C18H21O5S, charge -1; SMILES C[C@]12CC[C@@H]3c4ccc(OS(=O)(=O)[O-])cc4CC[C@H]3[C@@H]1CCC2=O
- L-glutamate [L-glutamate(1−)] (inside): CHEBI:29985; formula C5H8NO4, charge -1; SMILES [NH3+][C@@H](CCC(=O)[O-])C(=O)[O-]
Right side:
- estrone 3-sulfate [estrone 3-sulfate(1−)] (inside): CHEBI:60050; formula C18H21O5S, charge -1; SMILES C[C@]12CC[C@@H]3c4ccc(OS(=O)(=O)[O-])cc4CC[C@H]3[C@@H]1CCC2=O
- L-glutamate [L-glutamate(1−)] (outside): CHEBI:29985; formula C5H8NO4, charge -1; SMILES [NH3+][C@@H](CCC(=O)[O-])C(=O)[O-]
Reaction SMILES (left to right): [H][C@@]12CCC3=C(C=CC(OS(=O)(=O)[O-])=C3)[C@@]1([H])CC[C@]1(C)C(=O)CC[C@@]21[H].[NH3+][C@@H](CCC(=O)[O-])C(=O)[O-]>>[H][C@@]12CCC3=C(C=CC(OS(=O)(=O)[O-])=C3)[C@@]1([H])CC[C@]1(C)C(=O)CC[C@@]21[H].[NH3+][C@@H](CCC(=O)[O-])C(=O)[O-]
Status: approved, transport across a membrane, chemically balanced.

Enzymes curated in Swiss-Prot (3 proteins, 3 organisms):
- Homo sapiens (Human): SLCO4A1, Solute carrier organic anion transporter family member 4A1 (Q96BD0; physiological direction left-to-right; experimental; PMID:30343886)
- Mus musculus (Mouse): Slco4a1, Solute carrier organic anion transporter family member 4A1 (Q8K078; physiological direction left-to-right; by similarity)
- Rattus norvegicus (Rat): Slco4a1, Solute carrier organic anion transporter family member 4A1 (Q99N01; physiological direction left-to-right; by similarity)

Literature: PMID:30343886, PMID:26277985

These participants make up RHEA:72239: estrone 3-sulfate(out) + L-glutamate(in) = estrone 3-sulfate(in) + L-glutamate(out)
